ALDH3A2: innate immunity interactions
Curated in InnateDB. Organism: Homo sapiens.

ADRB2 interacts with ALDH3A2 (physical association). affinity chromatography technology, epithelial cell, embryonic kidney cell line, PMID 23798571